Cholesterol
Gallus gallus, Comparative Toxicogenomics Database, MeSH D002784

Effects on cell and tissue processes:
- 4-(6-bromo-1,3-benzodioxol-5-yl)-3a,4,5,9b-3H-cyclopenta(c)quinoline inhibits the reaction [[bisphenol A affects cholesterol metabolic process] which results in increased abundance of Cholesterol], in Hepatocytes, Cell Line, Tumor, Intracellular Space (PMID 37454720)
- [bisphenol A affects cholesterol metabolic process] which results in increased abundance of Cholesterol, in Liver (PMID 37454720)
- [bisphenol A affects cholesterol metabolic process] which results in increased abundance of Cholesterol, in Hepatocytes, Cell Line, Tumor, Intracellular Space (PMID 37454720)
- [[Dietary Fats co-treated with bisphenol A] affects cholesterol metabolic process] which results in increased abundance of Cholesterol, in Abdominal Fat (PMID 33010594)
- [Folic Acid affects cholesterol metabolic process] which results in decreased abundance of Cholesterol, in Serum (PMID 31328769)
- [nuciferine affects cholesterol metabolic process] which results in decreased abundance of Cholesterol, in Plasma (PMID 33248627)
